GABRA1: pathway-derived functional interactions
Reactome functional interaction network. Organism: Homo sapiens.

GABRA1 is functionally linked, without direction, to [same complex, shared input] ERBB4, NPTN, NRG2.
GABRA1 is functionally linked, without direction, to [same complex] GABRB1, GABRB2, GABRB3, GABRG2, GABRG3, GABRQ.